Ortholog: polyphenol oxidase
KEGG ortholog K00422
EC: 1.10.3.1

Reactions catalysed
Oxygen + 2 L-Tyrosine <=> 2 3,4-Dihydroxy-L-phenylalanine (R00031)
Oxygen + 2 3,4-Dihydroxy-L-phenylalanine <=> 2 Dopaquinone + 2 H2O (R00045)
3,4-Dihydroxy-L-phenylalanine + L-Tyrosine + Oxygen <=> Dopaquinone + 3,4-Dihydroxy-L-phenylalanine + H2O (R02078)

Pathways
Tyrosine metabolism (map00350)
Isoquinoline alkaloid biosynthesis (map00950)
Metabolic pathways (map01100)
Biosynthesis of secondary metabolites (map01110)

Functional classification
Enzymes > 1. Oxidoreductases > 1.10  Acting on diphenols and related substances as donors > 1.10.3  With oxygen as acceptor > 1.10.3.1  catechol oxidase

Genes in model organisms
Oryza sativa japonica (Japanese rice): 4337055, 9271853

Cross-references
GO: 0004097

References
Newman SM et al. Organisation of the tomato polyphenol oxidase gene family. Plant Mol Biol 21:1035-51 (1993) PMID:8098228
